Synthesis Pathway for DP-C-1 adapted from reference
PROTACs in cancer therapy: targeted degradation of GPX4, PARP and epigenetic regulators. Sunny Periyasamy, et al. J Enzyme Inhib Med Chem. 2026 Mar 26;41(1). PMC13084866, S2

Synthesis Pathway for DP-C-1 adapted from reference.87
